Curated chemical-gene interactions, Comparative Toxicogenomics Database
Organism: Oryzias latipes

The compound results in increased expression of mRNA:
- CYP19B, OL-VIT1 (PMID 24992288)

The compound results in decreased expression of mRNA:
- ESR2 (PMID 24992288)

Effects on cell and tissue processes:
- the compound affects blood coagulation, in Embryonic Structures, Blood (PMID 24992288)

Compound: Genistein (MeSH D019833)
